Organisms with evidence: Euglena gracilis
Source: MetaCyc

Steps:
1. pyruvate + coenzyme A + NADP+ <=> acetyl-CoA + CO2 + NADPH (EC 1.2.1.51)
   enzyme: pyruvate dehydrogenase (NADP+) [Euglena gracilis], encoded by PNO (Q94IN5); cofactors: a [4Fe-4S] iron-sulfur cluster, thiamine diphosphate, FAD

Genes (1): PNO

This is the pathway pyruvate decarboxylation to acetyl CoA II

Identifier: PWY-6970
Synonyms: acetyl-CoA biosynthesis II (NADP-dependent pyruvate dehydrogenase)
Pathway class: Acetyl-CoA Biosynthesis
Expected taxonomic range: Euglenozoa
References: PMID 6438078, 3919646, 3110154, 11319255

Summary:
The conversion of pyruvate to acetyl-CoA and CO2 is a key reaction of central metabolism, which links the substrate-level phosphorylation glycolysis pathway (which ends with the generation of pyruvate) to the TCA cycle, which accepts the input of acetyl-CoA. In addition, acetyl-CoA is a substrate for many biosynthetic processes.

Most eukaryotes perform the oxidative decarboxylation of pyruvate in mitochondria using the NAD+-dependent pyruvate dehydrogenase complex (PDH). Eukaryotes that lack mitochondria use instead the oxygen-sensitive enzyme pyruvate:ferredoxin oxidoreductase (PFO), which is localized either in the cytosol or in hydrogenosomes.

The mitochondrion of the photosynthetic protist Euglena gracilis is a facultatively anaerobic organelle that produces ATP in the presence and absence of oxygen. However, unlike typical mitochondria it does not use the PDH system but the unusual oxygen-sensitive, NADP-dependent pyruvate dehydrogenase (PNO) for the oxidative decarboxylation of pyruvate [PMID 6438078, 3110154].

Under aerobiosis, acetyl-CoA from PNO enters a modified Krebs cycle, which drives oxidative phosphorylation using O2 as the terminal electron acceptor.

Under anaerobiosis, PNO is the key enzyme of a unique wax ester fermentation. Acetyl-CoA from PNO is used both as primer and as C2-donor for fatty acid synthesis in mitochondria, consuming the electrons that originate from glucose breakdown.The fatty acids are reduced and esterified to form waxes that are stored in the cytosol. Upon return to aerobic conditions, the waxes are utilized via β-oxidation and oxidative phosphorylation [PMID 3919646, 11319255]
